Map2k4 (MGI:MGI:1346869)
GO-CAM causal activity model. Organism: Mus musculus.

Annotated activities:
- Map2k4 acts causally upstream of or within negative regulation of motor neuron apoptotic process [PMID 25100604]
- Map2k4 acts causally upstream of or within positive regulation of JNK cascade [PMID 17681137]
- Map2k4 acts causally upstream of or within response to wounding [PMID 25100604]
- Map2k4 acts causally upstream of or within JNK cascade [PMID 17681137]
- Map2k4 acts causally upstream of or within MAPK cascade [PMID 12556533]